tertatolol
Type: synthetic organic

Targets:
1. β3-adrenoceptor [Adrb3] (antagonist, partial agonist; pKi 7.0; mouse; PMID 14744619)
2. β3-adrenoceptor [ADRB3] (antagonist, partial agonist; pKi 8.0-8.6; human; PMID 14744619, 7557816)
3. β3-adrenoceptor [Adrb3] (antagonist, partial agonist; pKi 7.0; rat; PMID 14744619)